MNXR203334: reaction in the MetaNetX namespace

Reaction: (-)-16-carbomethoxycleaviminium = dehydrosecodine
Mass and charge balanced.
Compounds:
- (-)-16-carbomethoxycleaviminium (MNXM1411873; chebi:231852), C21H25N2O2, charge 1, SMILES CCC1=C[C@@H]2C[C@@H](C(=O)OC)C3=C(CC[N+](=C1)C2)C1=C(C=CC=C1)N3
- dehydrosecodine (MNXM748352; chebi:146237), C21H25N2O2, charge 1, SMILES C=C(C(=O)OC)C1=C(CC[NH+]2C=C(CC)C=CC2)C2=C(C=CC=C2)N1

The same reaction in each source database:
- Rhea 81315: dehydrosecodine = (-)-16-carbomethoxycleaviminium
